MNXR192324: reaction in the MetaNetX namespace

Reaction: arsenate + 2 e(-) = arsenous acid + H2O
Not balanced or not checked.
Compounds:
- arsenate (MNXM1137656; chebi:48597), HAsO4, charge -2, SMILES [H]O[As](=O)([O-])[O-]
- e(-) (MNXM861; chebi:10545)
- arsenous acid (MNXM739275; chebi:49900), H3AsO3, charge 0, SMILES [H]O[As](O[H])O[H]
- H2O (WATER; mnx:WATER), H2O, charge 0, SMILES [H]O[H]

The same reaction in each source database:
- MetaCyc RXN-15817: arsenate + 4 H+ + 2 E- => arsenous acid + H2O
